Curated model of A. baumannii ATCC 19606 (BioModels MODEL2406250008): SUCC transport
Organism: Acinetobacter baumannii ATCC 19606 = CIP 70.34 = JCM 6841
2 reactions and 1 gene.

1. Succinate:proton symporter (R959)
   External H+ [extracellular] + External Succinate [extracellular] => H+ [cytoplasm] + Succinate [cytoplasm]
   Genes: PROKKA_03730

2. Succinate:sodium symporter (R788)
   External Succinate [extracellular] + External Sodium cation [extracellular] => Succinate [cytoplasm] + Sodium cation [cytoplasm]